Candidate Homo sapiens genes, from OCR of the figure and alias matching: TGFB3, CXCL1, IL13, TNF, TGFB1, CXCL8, TNFSF10, FAS, TGFB2

Caption: During liver injury, ligation of surface death receptors by FasL, TNFα or TRAIL (extrinsic apoptosis pathway), promotes hepatocyte apoptosis, through recruitment of cytoplasmic adaptor molecules and activation of caspase-8. Caspases amplify the apoptotic signaling cascade, and commits the hepatocyte to the final execution (apoptosis) pathway (activated caspase-3). The organelle-based (intrinsic apoptosis pathway), non-receptor mediated apoptosis-pathway involves various stimuli (growth factors, cytokines, free radicals, hypoxia, viral infections and toxins) that disrupt the mitochondrial permeability transition pore, and loss of the mitochondrial transmembrane potential. These changes lead to the release of pro-apoptotic proteins, which initiate the mitochondrial-apoptosis pathway. Clearance of apoptotic bodies occurs through phagocytosis by resident macrophages (Kupffer cells) and hepatic stellate cells. Engulfment of apoptotic bodies is associated with increased ROS production and activation of transcription factors, NF-κB. In turn, this leads to enhanced production of pro-inflammatory cytokines (TNFα) and chemokines (MIP2, IL8). TNFα may further drive the extrinsic apoptosis pathway through a feed-forward, paracrine loop. Phagocytosis of apoptotic bodies also induces the production of the pro-fibrogenic cytokines, TGFβ and IL13, via the PI3K and MAPK pathways.
Paper: Apoptosis and Cytokines in Nonalcoholic Steatohepatitis. Wing-Kin Syn, et al. Clin Liver Dis. ;13(4):565-580. PMC2766093, F1
Pathway figure: Apoptosis and Cytokines in Nonalcoholic Steatohepatitis
